Kinetic measurements of one enzymatic reaction
Rattus norvegicus: carnitine O-acetyltransferase (EC 2.3.1.7), Crat (Q704S8). Source: Redesign of carnitine acetyltransferase specificity by protein engineering (PMID 15155769).
  forward direction; tissue testis; recombinant; pH 7.8, 30 °C; Vmax 8.583e-06 ± 9.333e-07 mol s^-1 g^-1, Vmax/Km(Carnitine) 0.04217 l g^-1 s^-1, Km(Acetyl-CoA) 2.28e-05 ± 1e-06 M, Km(Carnitine) 0.000203 ± 2.1e-05 M, concentration(Carnitine) 0 to 0.0015 M, concentration(Acetyl-CoA) 0 to 0.0001 M, Vmax 9.167e-06 ± 1.65e-06 mol s^-1 g^-1, Vmax/Km(Acetyl-CoA) 0.4017 l g^-1 s^-1
  forward direction; tissue testis; Vmax 3.283e-06 mol s^-1 g^-1, Km(Carnitine) 0.000339 ± 4.4e-05 M, Km(Acetyl-CoA) 3.17e-05 M, Vmax/Km(Carnitine) 0.009667 l g^-1 s^-1, Vmax 4.05e-06 ± 4.167e-07 mol s^-1 g^-1, concentration(Acetyl-CoA) 0 to 0.0001 M, concentration(Carnitine) 0 to 0.0015 M, Vmax/Km(Acetyl-CoA) 0.1283 l g^-1 s^-1

Reaction: Acetyl-CoA + Carnitine <-> Coenzyme A + O-Acetyl-L-carnitine (SABIO-RK)